Reaction: H(+) (MNXM1) + 4-aminobenzoate (MNXM421) + O2 (MNXM735438) + NADPH (MNXM738702) = NADP(+) (MNXM5) + 4-hydroxylaminobenzoate (MNXM6886) + H2O (WATER)
Mass and charge balanced.

The same reaction in each source database:
- ModelSEED: NADPH + O2 + H+ + ABEE = H2O + NADP + 4-hydroxylaminobenzoate

Names: RXN-12210.c

Source identifiers: ModelSEED rxn22533
MetaNetX MNXR176313
